CD27-AS1 (Homo sapiens): relations recorded in Comparative Toxicogenomics Database

CD27-AS1 is affected by 5-aza-2'-deoxycytidine [PMID 23300844]; aristolochic acid A [PMID 33212167]; cisplatin [PMID 23300844]; doxorubicin [PMID 29803840]; sodium arsenite [PMID 34032870]; temozolomide [PMID 31758290]; valproic acid [PMID 29154799].